Pathway: peroxisomal fatty acid beta-oxidation
Organism: Yarrowia lipolytica (strain CLIB 122 / E 150) (Yeast) (Candida lipolytica)

Class: Lipid metabolism

Member: Acyl-coenzyme A oxidase 1, gene POX1 (YALI0E32835g), UniProt O74934, EC 1.3.3.6
  a 2,3-saturated acyl-CoA + O2 = a (2E)-enoyl-CoA + H2O2 [RHEA:38959]
  Cofactors: FAD
  Location: Peroxisome
Member: Acyl-coenzyme A oxidase 2, gene POX2 (YALI0F10857g), UniProt O74935, EC 1.3.3.6
  a 2,3-saturated acyl-CoA + O2 = a (2E)-enoyl-CoA + H2O2 [RHEA:38959]
  Cofactors: FAD
  Location: Peroxisome
Member: Acyl-coenzyme A oxidase 3, gene POX3 (YALI0D24750g), UniProt O74936, EC 1.3.3.6
  a 2,3-saturated acyl-CoA + O2 = a (2E)-enoyl-CoA + H2O2 [RHEA:38959]
  Cofactors: FAD
  Location: Peroxisome
  Function: Oxidizes aliphatic acyl-CoA substrates of different chain lengths such as hexanoyl-CoA, decanoyl-CoA and myristoyl-CoA as well as aromatic/heterocyclic ring-substituted chromogenic substrates, such as furylpropionyl-CoA. Of the above substrates, the efficiency of the enzyme, exhibits the following order: decanoyl-CoA > myristoyl-CoA > hexanoyl-CoA > furyl-propionyl-CoA.
